sativenediol biosynthetic gene cluster (FunBGCs FBGC00703)

Organism: Bipolaris sp. L1-2
Core enzymes: TC (Tri5)

Genes, in cluster order
- bipA: terpene synthase BipA
- bipB: cytochrome P450 monooxygenase BipB

References: PMID 38417166, doi:10.1021/acs.jnatprod.3c01161